Caption: Working model of critical role for GDF-15 in NE-induced myocardial hypertrophy. GDF-15 synthesis and secretion could be stimulated by NE both in vivo and in vitro. Increased GDF-15 in turn inhibited NE-induced myocardial hypertrophy by inhibiting NE-induced transactivation of EGFR and the phosphorylation of downstream kinases Akt and ERK, which constructed a feedback manner.
Paper: Growth Differentiation Factor (GDF)-15 Blocks Norepinephrine-induced Myocardial Hypertrophy via a Novel Pathway Involving Inhibition of Epidermal Growth Factor Receptor Transactivation. Xin-ye Xu, et al. J Biol Chem. 2014 Apr 4;289(14):10084-10094. PMC3974979, FIGURE 8
Pathway figure: Working model of critical role for GDF-15 in NE-induced myocardial hypertrophy
